MNXR171364: reaction in the MetaNetX namespace

Reaction: H(+) + D-maltohexaonate = D-maltohexaono-1,5-lactone + H2O
Mass and charge balanced.

The same reaction in each source database:
- Rhea 59720: D-maltohexaono-1,5-lactone + H2O = D-maltohexaonate + H(+)
